Equation: RNA(n+1) + phosphate = RNA(n) + a ribonucleoside 5'-diphosphate
Left side:
- RNA(n+1): POLYMER:17342; formula H2O(C5H7O6PR)n+1, charge (0)(-1)n+1; polymer of CHEBI:140395
- phosphate [hydrogenphosphate]: CHEBI:43474; formula HO4P, charge -2; SMILES O=P([O-])([O-])O
Right side:
- RNA(n): POLYMER:14527; formula H2O(C5H7O6PR)n, charge (0)(-1)n; polymer of CHEBI:140395
- a ribonucleoside 5'-diphosphate [nucleoside 5'-diphosphate(3−)]: CHEBI:57930; formula C5H8O10P2R, charge -3; SMILES *[C@@H]1O[C@H](COP(=O)([O-])OP(=O)([O-])[O-])[C@@H](O)[C@H]1O
Status: approved, chemically balanced.
General form of 1 reaction(s):
- tRNA(n+1) + phosphate = tRNA(n) + a ribonucleoside 5'-diphosphate (RHEA:10628)

Enzymes curated in Swiss-Prot (783 proteins, 778 organisms):
- Arabidopsis thaliana (Mouse-ear cress): PNP1 (Q8GZQ3; physiological direction left-to-right; experimental; PMID:12486011); PNP2 (Q9S7G6; experimental; PMID:15037609, PMID:16537927)
- Escherichia coli (strain K12): pnp (P05055; experimental; PMID:12162954, PMID:18812438, PMID:4866865)
- Homo sapiens (Human): PNPT1 (Q8TCS8; physiological direction left-to-right; experimental; PMID:18083836)
- Acaryochloris marina (strain MBIC 11017): pnp (B0C1M5; by sequence model)
- Acetivibrio thermocellus (strain ATCC 27405 / DSM 1237 / JCM 9322 / NBRC 103400 / NCIMB 10682 / NRRL B-4536 / VPI 7372) (Clostridium thermocellum): pnp (A3DCH7; by sequence model)
- Acholeplasma laidlawii (strain PG-8A): pnp (A9NGE2; by sequence model)
- Acidiphilium cryptum (strain JF-5): pnp (A5FVG2; by sequence model)
- Acidithiobacillus ferrooxidans (strain ATCC 23270 / DSM 14882 / CIP 104768 / NCIMB 8455) (Ferrobacillus ferrooxidans (strain ATCC 23270)): pnp (B7J4D8; by sequence model)
- Acidithiobacillus ferrooxidans (strain ATCC 53993 / BNL-5-31) (Leptospirillum ferrooxidans (ATCC 53993)): pnp (B5EMD4; by sequence model)
- Acidobacterium capsulatum (strain ATCC 51196 / DSM 11244 / BCRC 80197 / JCM 7670 / NBRC 15755 / NCIMB 13165 / 161): pnp (C1F8M1; by sequence model)
- Acidothermus cellulolyticus (strain ATCC 43068 / DSM 8971 / 11B): pnp (A0LV20; by sequence model)
- Acidovorax ebreus (strain TPSY) (Diaphorobacter sp. (strain TPSY)): pnp (B9MEL0; by sequence model)
- Acidovorax sp. (strain JS42): pnp (A1W4L8; by sequence model)
- Acinetobacter baumannii (strain AB0057): pnp (B7I3U1; by sequence model)
- Acinetobacter baumannii (strain AB307-0294): pnp (B7H0Z1; by sequence model)
- Acinetobacter baumannii (strain ACICU): pnp (B2I2Q0; by sequence model)
- Acinetobacter baumannii (strain ATCC 17978 / DSM 105126 / CIP 53.77 / LMG 1025 / NCDC KC755 / 5377): pnp (A3M1M7; by sequence model)
- Acinetobacter baumannii (strain AYE): pnp (B0VEA3; by sequence model)
- Acinetobacter baumannii (strain SDF): pnp (B0VLR7; by sequence model)
- Acinetobacter baylyi (strain ATCC 33305 / BD413 / ADP1): pnp (Q6FF12; by sequence model)
- Actinobacillus pleuropneumoniae serotype 3 (strain JL03): pnp (B0BUD5; by sequence model)
- Actinobacillus pleuropneumoniae serotype 5b (strain L20): pnp (A3MZU3; by sequence model)
- Actinobacillus pleuropneumoniae serotype 7 (strain AP76): pnp (B3GXC1; by sequence model)
- Actinobacillus succinogenes (strain ATCC 55618 / DSM 22257 / CCUG 43843 / 130Z): pnp (A6VR10; by sequence model)
- Aeromonas hydrophila subsp. hydrophila (strain ATCC 7966 / DSM 30187 / BCRC 13018 / CCUG 14551 / JCM 1027 / KCTC 2358 / NCIMB 9240 / NCTC 8049): pnp (A0KND9; by sequence model)
- Aeromonas salmonicida (strain A449): pnp (A4SJR9; by sequence model)
- Afipia carboxidovorans (strain ATCC 49405 / DSM 1227 / KCTC 32145 / OM5) (Oligotropha carboxidovorans): pnp (B6JCR8; by sequence model)
- Agrobacterium fabrum (strain C58 / ATCC 33970) (Agrobacterium tumefaciens (strain C58)): pnp (A9CKQ7; by sequence model)
- Akkermansia muciniphila (strain ATCC BAA-835 / DSM 22959 / JCM 33894 / BCRC 81048 / CCUG 64013 / CIP 107961 / Muc): pnp (B2UNA9; by sequence model)
- Albidiferax ferrireducens (strain ATCC BAA-621 / DSM 15236 / T118) (Rhodoferax ferrireducens): pnp (Q21YD1; by sequence model)
- Alcanivorax borkumensis (strain ATCC 700651 / DSM 11573 / NCIMB 13689 / SK2): pnp (Q0VSR7; by sequence model)
- Aliarcobacter butzleri (strain RM4018) (Arcobacter butzleri): pnp (A8EU19; by sequence model)
- Aliivibrio fischeri (strain ATCC 700601 / ES114) (Vibrio fischeri): pnp (Q5E7L1; by sequence model)
- Aliivibrio fischeri (strain MJ11) (Vibrio fischeri): pnp (B5FA83; by sequence model)
- Aliivibrio salmonicida (strain LFI1238) (Vibrio salmonicida (strain LFI1238)): pnp (B6ENE6; by sequence model)
- Alkalilimnicola ehrlichii (strain ATCC BAA-1101 / DSM 17681 / MLHE-1): pnp (Q0A7A1; by sequence model)
- Alkaliphilus metalliredigens (strain QYMF): pnp1 (A6TM00; by sequence model); pnp2 (A6TM05; by sequence model); pnp3 (A6TNZ5; by sequence model); pnp4 (A6TRK1; by sequence model)
- Alkaliphilus oremlandii (strain OhILAs) (Clostridium oremlandii (strain OhILAs)): pnp (A8MFB4; by sequence model)
- Amoebophilus asiaticus (strain 5a2): pnp (B3EU51; by sequence model)
- Anaeromyxobacter dehalogenans (strain 2CP-C): pnp (Q2IQ01; by sequence model)
- Anaeromyxobacter dehalogenans (strain ATCC BAA-258 / DSM 21875 / 2CP-1): pnp (B8JFZ1; by sequence model)
- Anaeromyxobacter sp. (strain Fw109-5): pnp (A7H9F8; by sequence model)
- Anaeromyxobacter sp. (strain K): pnp (B4UHG5; by sequence model)
- Anaplasma marginale (strain Florida): pnp (B9KIE3; by sequence model)
- Anaplasma marginale (strain St. Maries): pnp (Q5PAY0; by sequence model)
- Anaplasma phagocytophilum (strain HZ): pnp (Q2GJV5; by sequence model)
- Anoxybacillus flavithermus (strain DSM 21510 / WK1): pnp (B7GG69; by sequence model)
- Aquifex aeolicus (strain VF5): pnp (O66593; by sequence model)
- Aromatoleum aromaticum (strain DSM 19018 / LMG 30748 / EbN1) (Azoarcus sp. (strain EbN1)): pnp (Q5NZR7; by sequence model)
- Arthrobacter sp. (strain FB24): pnp (A0JUV8; by sequence model)
- Aster yellows witches'-broom phytoplasma (strain AYWB): pnp (Q2NJ06; by sequence model)
- Azoarcus olearius: pnp (A1K7B5; by sequence model)
- Azobacteroides pseudotrichonymphae genomovar. CFP2: pnp (B6YRB0; by sequence model)
- Azorhizobium caulinodans (strain ATCC 43989 / DSM 5975 / JCM 20966 / LMG 6465 / NBRC 14845 / NCIMB 13405 / ORS 571): pnp (A8IGA3; by sequence model)
- Azotobacter vinelandii (strain DJ / ATCC BAA-1303): pnp (C1DFK5; by sequence model)
- Bacillus anthracis: pnp (Q81WM8; by sequence model)
- Bacillus anthracis (strain A0248): pnp (C3P5L0; by sequence model)
- Bacillus anthracis (strain CDC 684 / NRRL 3495): pnp (C3L7C0; by sequence model)
- Bacillus cereus (strain 03BB102): pnp (C1EP29; by sequence model)
- Bacillus cereus (strain AH187): pnp (B7HLE0; by sequence model)
- Bacillus cereus (strain AH820): pnp (B7JJ84; by sequence model)
- Bacillus cereus (strain ATCC 10987 / NRS 248): pnp (Q732R5; by sequence model)
- Bacillus cereus (strain ATCC 14579 / DSM 31 / CCUG 7414 / JCM 2152 / NBRC 15305 / NCIMB 9373 / NCTC 2599 / NRRL B-3711): pnp (Q819Z1; by sequence model)
- Bacillus cereus (strain B4264): pnp (B7HDT0; by sequence model)
- Bacillus cereus (strain G9842): pnp (B7IUG5; by sequence model)
- Bacillus cereus (strain Q1): pnp (B9IV96; by sequence model)
- Bacillus cereus (strain ZK / E33L): pnp (Q636L9; by sequence model)
- Bacillus cytotoxicus (strain DSM 22905 / CIP 110041 / 391-98 / NVH 391-98): pnp (A7GRD7; by sequence model)
- Bacillus licheniformis (strain ATCC 14580 / DSM 13 / JCM 2505 / CCUG 7422 / NBRC 12200 / NCIMB 9375 / NCTC 10341 / NRRL NRS-1264 / Gibson 46): pnp (Q65JH5; by sequence model)
- Bacillus mycoides (strain KBAB4) (Bacillus weihenstephanensis): pnp (A9VT44; by sequence model)
- Bacillus pumilus (strain SAFR-032): pnp (A8FDD7; by sequence model)
- Bacillus subtilis (strain 168): pnp (P50849; by sequence model)
- Bacillus thuringiensis (strain Al Hakam): pnp (A0RHH8; by sequence model)
- Bacillus thuringiensis subsp. konkukian (strain 97-27): pnp (Q6HF08; by sequence model)
- Bacillus velezensis (strain DSM 23117 / BGSC 10A6 / LMG 26770 / FZB42) (Bacillus amyloliquefaciens subsp. plantarum): pnp (A7Z4U0; by sequence model)
- Bacteroides fragilis (strain ATCC 25285 / DSM 2151 / CCUG 4856 / JCM 11019 / LMG 10263 / NCTC 9343 / Onslow / VPI 2553 / EN-2): pnp (Q5L7Z7; by sequence model)
- Bacteroides fragilis (strain YCH46): pnp (Q64N73; by sequence model)
- Bacteroides thetaiotaomicron (strain ATCC 29148 / DSM 2079 / JCM 5827 / CCUG 10774 / NCTC 10582 / VPI-5482 / E50): pnp (Q8A4N6; by sequence model)
- Bartonella bacilliformis (strain ATCC 35685 / KC583 / Herrer 020/F12,63): pnp (A1UU54; by sequence model)
- Bartonella henselae (strain ATCC 49882 / DSM 28221 / CCUG 30454 / Houston 1) (Rochalimaea henselae): pnp (Q6G5F8; by sequence model)
- Bartonella quintana (strain Toulouse) (Rochalimaea quintana): pnp (Q6G0P7; by sequence model)
- Bartonella tribocorum (strain DSM 28219 / CCUG 45778 / CIP 105476 / IBS 506): pnp (A9IMR9; by sequence model)
- Baumannia cicadellinicola subsp. Homalodisca coagulata: pnp (Q1LSL2; by sequence model)
- Bdellovibrio bacteriovorus (strain ATCC 15356 / DSM 50701 / NCIMB 9529 / HD100): pnp (Q6MMS2; by sequence model)
- Beijerinckia indica subsp. indica (strain ATCC 9039 / DSM 1715 / NCIMB 8712): pnp (B2ICY4; by sequence model)
- Beutenbergia cavernae (strain ATCC BAA-8 / DSM 12333 / CCUG 43141 / JCM 11478 / NBRC 16432 / NCIMB 13614 / HKI 0122): pnp (C5BWR2; by sequence model)
- Bifidobacterium adolescentis (strain ATCC 15703 / DSM 20083 / NCTC 11814 / E194a): pnp (A1A008; by sequence model)
- Bifidobacterium animalis subsp. lactis (strain AD011): pnp (B8DVV8; by sequence model)
- Bifidobacterium longum (strain DJO10A): pnp (B3DPX0; by sequence model)
- Bifidobacterium longum (strain NCC 2705): pnp (Q8G447; by sequence model)
- Bifidobacterium longum subsp. infantis (strain ATCC 15697 / DSM 20088 / JCM 1222 / NCTC 11817 / S12): pnp (B7GNH2; by sequence model)
- Blochmanniella floridana: pnp (Q7VQM0; by sequence model)
- Blochmanniella pennsylvanica (strain BPEN): pnp (Q493T3; by sequence model)
- Bordetella avium (strain 197N): pnp (Q2KWI6; by sequence model)
- Bordetella bronchiseptica (strain ATCC BAA-588 / NCTC 13252 / RB50) (Alcaligenes bronchisepticus): pnp (Q7WCQ0; by sequence model)
- Bordetella parapertussis (strain 12822 / ATCC BAA-587 / NCTC 13253): pnp (Q7W570; by sequence model)
- Bordetella pertussis (strain Tohama I / ATCC BAA-589 / NCTC 13251): pnp (Q7VZU0; by sequence model)
- Bordetella petrii (strain ATCC BAA-461 / DSM 12804 / CCUG 43448 / CIP 107267 / Se-1111R): pnp (A9IGJ9; by sequence model)
- Borrelia duttonii (strain Ly): pnp (B5RMZ9; by sequence model)
- Borrelia garinii subsp. bavariensis (strain ATCC BAA-2496 / DSM 23469 / PBi) (Borreliella bavariensis): pnp (Q65ZW8; by sequence model)
- Borrelia hermsii (strain HS1 / DAH): pnp (B2S1E9; by sequence model)
- Borrelia recurrentis (strain A1): pnp (B5RQE3; by sequence model)
- Borrelia turicatae (strain 91E135): pnp (A1R0N0; by sequence model)
- Borreliella afzelii (strain PKo) (Borrelia afzelii): pnp (Q0SM46; by sequence model)
- Borreliella burgdorferi (strain ATCC 35210 / DSM 4680 / CIP 102532 / B31) (Borrelia burgdorferi): pnp (O51745; by sequence model)
- Borreliella burgdorferi (strain ZS7) (Borrelia burgdorferi): pnp (B7J0Q1; by sequence model)
- Brachyspira hyodysenteriae (strain ATCC 49526 / WA1): pnp (C0R0E0; by sequence model)
- Bradyrhizobium diazoefficiens (strain JCM 10833 / BCRC 13528 / IAM 13628 / NBRC 14792 / USDA 110): pnp (Q89WB3; by sequence model)
- Bradyrhizobium sp. (strain BTAi1 / ATCC BAA-1182): pnp (A5E870; by sequence model)
- Bradyrhizobium sp. (strain ORS 278): pnp (A4YJF3; by sequence model)
- Brevibacillus brevis (strain 47 / JCM 6285 / NBRC 100599): pnp (C0ZF43; by sequence model)
- Brucella abortus (strain 2308): pnp (Q2YQR3; by sequence model)
- Brucella abortus (strain S19): pnp (B2S9G0; by sequence model)
- Brucella abortus biovar 1 (strain 9-941): pnp (Q57A96; by sequence model)
- Brucella anthropi (strain ATCC 49188 / DSM 6882 / CCUG 24695 / JCM 21032 / LMG 3331 / NBRC 15819 / NCTC 12168 / Alc 37) (Ochrobactrum anthropi): pnp (A6WWW1; by sequence model)
- Brucella canis (strain ATCC 23365 / NCTC 10854 / RM-666): pnp (A9M9Z8; by sequence model)
- Brucella melitensis biotype 1 (strain ATCC 23456 / CCUG 17765 / NCTC 10094 / 16M): pnp (Q8YEB7; by sequence model)
- Brucella melitensis biotype 2 (strain ATCC 23457): pnp (C0RG51; by sequence model)
- Brucella ovis (strain ATCC 25840 / 63/290 / NCTC 10512): pnp (A5VTB6; by sequence model)
- Brucella suis (strain ATCC 23445 / NCTC 10510): pnp (B0CK15; by sequence model)
- Brucella suis biovar 1 (strain 1330): pnp (Q8FXS9; by sequence model)
- Buchnera aphidicola subsp. Acyrthosiphon pisum (strain 5A): pnp (B8D9F8; by sequence model)
- Buchnera aphidicola subsp. Acyrthosiphon pisum (strain APS) (Acyrthosiphon pisum symbiotic bacterium): pnp (P57454; by sequence model)
- Buchnera aphidicola subsp. Acyrthosiphon pisum (strain Tuc7): pnp (B8D7R0; by sequence model)
- Buchnera aphidicola subsp. Baizongia pistaciae (strain Bp): pnp (Q89AF8; by sequence model)
- Buchnera aphidicola subsp. Cinara cedri (strain Cc): pnp (Q057K3; by sequence model)
- Buchnera aphidicola subsp. Schizaphis graminum (strain Sg): pnp (Q8K9H5; by sequence model)
- Burkholderia ambifaria (strain ATCC BAA-244 / DSM 16087 / CCUG 44356 / LMG 19182 / AMMD) (Burkholderia cepacia (strain AMMD)): pnp (Q0BDC6; by sequence model)
- Burkholderia ambifaria (strain MC40-6): pnp (B1YTR1; by sequence model)
- Burkholderia cenocepacia (strain ATCC BAA-245 / DSM 16553 / LMG 16656 / NCTC 13227 / J2315 / CF5610) (Burkholderia cepacia (strain J2315)): pnp (B4E5M6; by sequence model)
- Burkholderia cenocepacia (strain HI2424): pnp (A0K927; by sequence model)
- Burkholderia lata (strain ATCC 17760 / DSM 23089 / LMG 22485 / NCIMB 9086 / R18194 / 383): pnp (Q39EE1; by sequence model)
- Burkholderia mallei (strain ATCC 23344): pnp (Q62IN1; by sequence model)
- Burkholderia mallei (strain NCTC 10229): pnp (A2S463; by sequence model)
- Burkholderia mallei (strain NCTC 10247): pnp (A3MI97; by sequence model)
- Burkholderia mallei (strain SAVP1): pnp (A1V2L2; by sequence model)
- Burkholderia multivorans (strain ATCC 17616 / 249): pnp (A9AJP0; by sequence model)
- Burkholderia orbicola (strain AU 1054): pnp (Q1BV09; by sequence model)
- Burkholderia orbicola (strain MC0-3): pnp (B1JVP5; by sequence model)
- Burkholderia pseudomallei (strain 1106a): pnp (A3NTA2; by sequence model)
- Burkholderia pseudomallei (strain 1710b): pnp (Q3JUB3; by sequence model)
- Burkholderia pseudomallei (strain 668): pnp (A3N7L3; by sequence model)
- Burkholderia pseudomallei (strain K96243): pnp (Q63VN7; by sequence model)
- Burkholderia thailandensis (strain ATCC 700388 / DSM 13276 / CCUG 48851 / CIP 106301 / E264): pnp (Q2SZN9; by sequence model)
- Burkholderia vietnamiensis (strain G4 / LMG 22486) (Burkholderia cepacia (strain R1808)): pnp (A4JGD4; by sequence model)
- Caldanaerobacter subterraneus subsp. tengcongensis (strain DSM 15242 / JCM 11007 / NBRC 100824 / MB4) (Thermoanaerobacter tengcongensis): pnp (Q8RA43; by sequence model)
- Caldicellulosiruptor bescii (strain ATCC BAA-1888 / DSM 6725 / KCTC 15123 / Z-1320) (Anaerocellum thermophilum): pnp (B9MR54; by sequence model)
- Caldicellulosiruptor saccharolyticus (strain ATCC 43494 / DSM 8903 / Tp8T 6331): pnp (A4XL64; by sequence model)
- Campylobacter concisus (strain 13826): pnp (A7ZEX0; by sequence model)
- Campylobacter curvus (strain 525.92): pnp (A7GX79; by sequence model)
- Campylobacter fetus subsp. fetus (strain 82-40): pnp (A0RQD0; by sequence model)
- Campylobacter hominis (strain ATCC BAA-381 / DSM 21671 / CCUG 45161 / LMG 19568 / NCTC 13146 / CH001A): pnp (A7I002; by sequence model)
- Campylobacter jejuni (strain RM1221): pnp (Q5HTK8; by sequence model)
- Campylobacter jejuni subsp. doylei (strain ATCC BAA-1458 / RM4099 / 269.97): pnp (A7H2C7; by sequence model)
- Campylobacter jejuni subsp. jejuni serotype O:2 (strain ATCC 700819 / NCTC 11168): pnp (Q0P903; by sequence model)
- Campylobacter jejuni subsp. jejuni serotype O:23/36 (strain 81-176): pnp (A1W0N8; by sequence model)
- Campylobacter jejuni subsp. jejuni serotype O:6 (strain 81116 / NCTC 11828): pnp (A8FMV9; by sequence model)
- Campylobacter lari (strain RM2100 / D67 / ATCC BAA-1060): pnp (B9KFM1; by sequence model)
- Carboxydothermus hydrogenoformans (strain ATCC BAA-161 / DSM 6008 / Z-2901): pnp (Q3ABA6; by sequence model)
- Caulobacter sp. (strain K31): pnp (B0T175; by sequence model)
- Caulobacter vibrioides (strain ATCC 19089 / CIP 103742 / CB 15) (Caulobacter crescentus): pnp (Q9AC32; by sequence model)
- Caulobacter vibrioides (strain NA1000 / CB15N) (Caulobacter crescentus): pnp (B8GWZ0; by sequence model)
- Cellvibrio japonicus (strain Ueda107) (Pseudomonas fluorescens subsp. cellulosa): pnp (B3PIA0; by sequence model)
- Cereibacter sphaeroides (strain ATCC 17023 / DSM 158 / JCM 6121 / CCUG 31486 / LMG 2827 / NBRC 12203 / NCIMB 8253 / ATH 2.4.1.) (Rhodobacter sphaeroides): pnp (Q3IYT7; by sequence model)
- Cereibacter sphaeroides (strain ATCC 17025 / ATH 2.4.3) (Rhodobacter sphaeroides): pnp (A4WWP0; by sequence model)
- Cereibacter sphaeroides (strain ATCC 17029 / ATH 2.4.9) (Rhodobacter sphaeroides): pnp (A3PNG0; by sequence model)
- Cereibacter sphaeroides (strain KD131 / KCTC 12085) (Rhodobacter sphaeroides): pnp (B9KP47; by sequence model)
- Chelativorans sp. (strain BNC1): pnp (Q11BC3; by sequence model)
- Chlamydia abortus (strain DSM 27085 / S26/3) (Chlamydophila abortus): pnp (Q5L5B4; by sequence model)
- Chlamydia caviae (strain ATCC VR-813 / DSM 19441 / 03DC25 / GPIC) (Chlamydophila caviae): pnp (Q822C1; by sequence model)
- Chlamydia felis (strain Fe/C-56) (Chlamydophila felis): pnp (Q255L4; by sequence model)
- Chlamydia muridarum (strain MoPn / Nigg): pnp (Q9PL77; by sequence model)
- Chlamydia pneumoniae (Chlamydophila pneumoniae): pnp (Q9Z6R0; by sequence model)
- Chlamydia trachomatis serovar A (strain ATCC VR-571B / DSM 19440 / HAR-13): pnp (Q3KKJ7; by sequence model)
- Chlamydia trachomatis serovar D (strain ATCC VR-885 / DSM 19411 / UW-3/Cx): pnp (O84849; by sequence model)
- Chlamydia trachomatis serovar L2 (strain ATCC VR-902B / DSM 19102 / 434/Bu): pnp (B0B971; by sequence model)
- Chlamydia trachomatis serovar L2b (strain UCH-1/proctitis): pnp (B0BAV0; by sequence model)
- Chlorobaculum parvum (strain DSM 263 / NCIMB 8327) (Chlorobium vibrioforme subsp. thiosulfatophilum): pnp (B3QM09; by sequence model)
- Chlorobaculum tepidum (strain ATCC 49652 / DSM 12025 / NBRC 103806 / TLS) (Chlorobium tepidum): pnp (Q8KBY3; by sequence model)
- Chlorobium chlorochromatii (strain CaD3): pnp (Q3APY4; by sequence model)
- Chlorobium limicola (strain DSM 245 / NBRC 103803 / 6330): pnp (B3EH06; by sequence model)
- Chlorobium luteolum (strain DSM 273 / BCRC 81028 / 2530) (Pelodictyon luteolum): pnp (Q3B2E2; by sequence model)
- Chlorobium phaeobacteroides (strain BS1): pnp (B3EMN6; by sequence model)
- Chlorobium phaeobacteroides (strain DSM 266 / SMG 266 / 2430): pnp (A1BDY1; by sequence model)
- Chlorobium phaeovibrioides (strain DSM 265 / 1930) (Prosthecochloris vibrioformis (strain DSM 265)): pnp (A4SG26; by sequence model)
- Chloroflexus aggregans (strain MD-66 / DSM 9485): pnp (B8G3Z1; by sequence model)
- Chloroflexus aurantiacus (strain ATCC 29364 / DSM 637 / Y-400-fl): pnp (B9LH03; by sequence model)
- Chloroflexus aurantiacus (strain ATCC 29366 / DSM 635 / J-10-fl): pnp (A9WEJ7; by sequence model)
- Chloroherpeton thalassium (strain ATCC 35110 / GB-78): pnp (B3QY14; by sequence model)
- Christiangramia forsetii (strain DSM 17595 / CGMCC 1.15422 / KT0803) (Gramella forsetii): pnp (A0LYC0; by sequence model)
- Chromobacterium violaceum (strain ATCC 12472 / DSM 30191 / JCM 1249 / CCUG 213 / NBRC 12614 / NCIMB 9131 / NCTC 9757 / MK): pnp (Q7NY10; by sequence model)
- Chromohalobacter israelensis (strain ATCC BAA-138 / DSM 3043 / CIP 106854 / NCIMB 13768 / 1H11) (Chromohalobacter salexigens): pnp (Q1QSZ4; by sequence model)
- Citrifermentans bemidjiense (strain ATCC BAA-1014 / DSM 16622 / JCM 12645 / Bem) (Geobacter bemidjiensis): pnp (B5EI63; by sequence model)
- Citrobacter koseri (strain ATCC BAA-895 / CDC 4225-83 / SGSC4696): pnp (A8AQ53; by sequence model)
- Clavibacter michiganensis subsp. michiganensis (strain NCPPB 382): pnp (A5CSN9; by sequence model)
- Clavibacter sepedonicus (Clavibacter michiganensis subsp. sepedonicus): pnp (B0RGW7; by sequence model)
- Clostridioides difficile (strain 630) (Peptoclostridium difficile): pnp (Q18BI4; by sequence model)
- Clostridium acetobutylicum (strain ATCC 824 / DSM 792 / JCM 1419 / IAM 19013 / LMG 5710 / NBRC 13948 / NRRL B-527 / VKM B-1787 / 2291 / W): pnp (Q97I45; by sequence model)
- Clostridium beijerinckii (strain ATCC 51743 / NCIMB 8052) (Clostridium acetobutylicum): pnp (A6LSR0; by sequence model)
- Clostridium botulinum (strain 657 / Type Ba4): pnp (C3L0B0; by sequence model)
- Clostridium botulinum (strain ATCC 19397 / Type A): pnp (A7FVY7; by sequence model)
- Clostridium botulinum (strain Alaska E43 / Type E3): pnp (B2V4H5; by sequence model)
- Clostridium botulinum (strain Eklund 17B / Type B): pnp (B2TJ61; by sequence model)
- Clostridium botulinum (strain Hall / ATCC 3502 / NCTC 13319 / Type A): pnp (A5I4I7; by sequence model)
- Clostridium botulinum (strain Kyoto / Type A2): pnp (C1FS53; by sequence model)
- Clostridium botulinum (strain Langeland / NCTC 10281 / Type F): pnp (A7GG00; by sequence model)
- Clostridium botulinum (strain Loch Maree / Type A3): pnp (B1KWK1; by sequence model)
- Clostridium botulinum (strain Okra / Type B1): pnp (B1II43; by sequence model)
- Clostridium kluyveri (strain ATCC 8527 / DSM 555 / NBRC 12016 / NCIMB 10680 / K1): pnp (A5N848; by sequence model)
- Clostridium kluyveri (strain NBRC 12016): pnp (B9E1K8; by sequence model)
- Clostridium novyi (strain NT): pnp (A0Q0Q1; by sequence model)
- Clostridium perfringens (strain 13 / Type A): pnp (Q8XJS4; by sequence model)
- Clostridium perfringens (strain ATCC 13124 / DSM 756 / JCM 1290 / NCIMB 6125 / NCTC 8237 / Type A): pnp (Q0TPS3; by sequence model)
- Clostridium perfringens (strain SM101 / Type A): pnp (Q0SSE0; by sequence model)
- Clostridium tetani (strain Massachusetts / E88): pnp (Q895J3; by sequence model)
- Colwellia psychrerythraea (strain 34H / ATCC BAA-681) (Vibrio psychroerythus): pnp (Q482T5; by sequence model)
- Coprothermobacter proteolyticus (strain ATCC 35245 / DSM 5265 / OCM 4 / BT): pnp (B5Y8I4; by sequence model)
- Corynebacterium aurimucosum (strain ATCC 700975 / DSM 44827 / CIP 107346 / CN-1) (Corynebacterium nigricans): pnp (C3PH09; by sequence model)
- Corynebacterium diphtheriae (strain ATCC 700971 / NCTC 13129 / Biotype gravis): pnp (Q6NGP1; by sequence model)
- Corynebacterium efficiens (strain DSM 44549 / YS-314 / AJ 12310 / JCM 11189 / NBRC 100395): pnp (Q8FPB7; by sequence model)
- Corynebacterium glutamicum (strain ATCC 13032 / DSM 20300 / JCM 1318 / BCRC 11384 / CCUG 27702 / LMG 3730 / NBRC 12168 / NCIMB 10025 / NRRL B-2784 / 534): pnp (Q8NP50; by sequence model)
- Corynebacterium glutamicum (strain R): pnp (A4QEY2; by sequence model)
- Corynebacterium jeikeium (strain K411): pnp (Q4JV61; by sequence model)
- Corynebacterium kroppenstedtii (strain DSM 44385 / JCM 11950 / CIP 105744 / CCUG 35717): pnp (C4LJ74; by sequence model)
- Corynebacterium urealyticum (strain ATCC 43042 / DSM 7109): pnp (B1VDC1; by sequence model)
- Coxiella burnetii (strain CbuG_Q212) (Coxiella burnetii (strain Q212)): pnp (B6J0K5; by sequence model)
- Coxiella burnetii (strain CbuK_Q154) (Coxiella burnetii (strain Q154)): pnp (B6J6S7; by sequence model)
- Coxiella burnetii (strain Dugway 5J108-111): pnp (A9KFK6; by sequence model)
- Coxiella burnetii (strain RSA 331 / Henzerling II): pnp (A9ND62; by sequence model)
- Coxiella burnetii (strain RSA 493 / Nine Mile phase I): pnp (Q83D87; by sequence model)
- Crocosphaera subtropica (strain ATCC 51142 / BH68) (Cyanothece sp. (strain ATCC 51142)): pnp (B1WQ52; by sequence model)
- Cronobacter sakazakii (strain ATCC BAA-894) (Enterobacter sakazakii): pnp (A7MIN6; by sequence model)
- Cupriavidus metallidurans (strain ATCC 43123 / DSM 2839 / NBRC 102507 / CH34) (Ralstonia metallidurans): pnp (Q1LPW7; by sequence model)
- Cupriavidus necator (strain ATCC 17699 / DSM 428 / KCTC 22496 / NCIMB 10442 / H16 / Stanier 337) (Ralstonia eutropha): pnp (Q0KCT4; by sequence model)
- Cupriavidus pinatubonensis (strain JMP 134 / LMG 1197) (Cupriavidus necator (strain JMP 134)): pnp (Q473U7; by sequence model)
- Cupriavidus taiwanensis (strain DSM 17343 / BCRC 17206 / CCUG 44338 / CIP 107171 / LMG 19424 / R1) (Ralstonia taiwanensis (strain LMG 19424)): pnp (B3R3W3; by sequence model)
- Cutibacterium acnes (strain DSM 16379 / KPA171202) (Propionibacterium acnes): pnp (Q6A7P6; by sequence model)
- Cyanothece sp. (strain PCC 7425 / ATCC 29141): pnp (B8HXN3; by sequence model)
- Cytophaga hutchinsonii (strain ATCC 33406 / DSM 1761 / CIP 103989 / NBRC 15051 / NCIMB 9469 / D465): pnp (Q11U61; by sequence model)
- Dechloromonas aromatica (strain RCB): pnp (Q47D98; by sequence model)
- Dehalococcoides mccartyi (strain ATCC BAA-2100 / JCM 16839 / KCTC 5957 / BAV1): pnp (A5FQT2; by sequence model)
- Dehalococcoides mccartyi (strain ATCC BAA-2266 / KCTC 15142 / 195) (Dehalococcoides ethenogenes (strain 195)): pnp (Q3Z7V6; by sequence model)
- Dehalococcoides mccartyi (strain CBDB1): pnp (Q3ZXV6; by sequence model)
- Deinococcus deserti (strain DSM 17065 / CIP 109153 / LMG 22923 / VCD115): pnp (C1CXB5; by sequence model)
- Deinococcus geothermalis (strain DSM 11300 / CIP 105573 / AG-3a): pnp (Q1J1D0; by sequence model)
- Deinococcus radiodurans (strain ATCC 13939 / DSM 20539 / JCM 16871 / CCUG 27074 / LMG 4051 / NBRC 15346 / NCIMB 9279 / VKM B-1422 / R1): pnp (Q9RSR1; by sequence model)
- Delftia acidovorans (strain DSM 14801 / SPH-1): pnp (A9BNB8; by sequence model)
- Desulfatibacillum aliphaticivorans: pnp (B8FCZ0; by sequence model)
- Desulfitobacterium hafniense (strain DSM 10664 / DCB-2): pnp (B8FR00; by sequence model)
- Desulfitobacterium hafniense (strain Y51): pnp (Q24UJ4; by sequence model)
- Desulforamulus reducens (strain ATCC BAA-1160 / DSM 100696 / MI-1) (Desulfotomaculum reducens): pnp (A4J5W6; by sequence model)
- Desulforapulum autotrophicum (strain ATCC 43914 / DSM 3382 / VKM B-1955 / HRM2) (Desulfobacterium autotrophicum): pnp (C0QHM6; by sequence model)
- Desulforudis audaxviator (strain MP104C): pnp (B1I393; by sequence model)
- Desulfosudis oleivorans (strain DSM 6200 / JCM 39069 / Hxd3) (Desulfococcus oleovorans): pnp (A8ZZ59; by sequence model)
- Desulfotalea psychrophila (strain LSv54 / DSM 12343): pnp (Q6AJY9; by sequence model)
- Desulfovibrio desulfuricans (strain ATCC 27774 / DSM 6949 / MB): pnp (B8J1X9; by sequence model)
- Dichelobacter nodosus (strain VCS1703A): pnp (A5EXU0; by sequence model)
- Dictyoglomus thermophilum (strain ATCC 35947 / DSM 3960 / H-6-12): pnp (B5YEB0; by sequence model)
- Dictyoglomus turgidum (strain DSM 6724 / Z-1310): pnp (B8E2S5; by sequence model)
- Dinoroseobacter shibae (strain DSM 16493 / NCIMB 14021 / DFL 12): pnp (A8LKE7; by sequence model)
- Ectopseudomonas mendocina (strain ymp) (Pseudomonas mendocina): pnp (A4XYD6; by sequence model)
- Edwardsiella ictaluri (strain 93-146): pnp (C5BFC1; by sequence model)
- Ehrlichia canis (strain Jake): pnp (Q3YSC4; by sequence model)
- Ehrlichia chaffeensis (strain ATCC CRL-10679 / Arkansas): pnp (Q2GGA4; by sequence model)
- Ehrlichia ruminantium (strain Gardel): pnp (Q5FHK5; by sequence model)
- Ehrlichia ruminantium (strain Welgevonden): pnp (Q5HBH6; by sequence model)
- Ehrlichia sennetsu (strain ATCC VR-367 / Miyayama) (Neorickettsia sennetsu): pnp (Q2GEY8; by sequence model)
- Elusimicrobium minutum (strain Pei191): pnp (B2KDX2; by sequence model)
- Endomicrobium trichonymphae: pnp (B1GZG8; by sequence model)
- Enterobacter sp. (strain 638): pnp (A4WEX9; by sequence model)
- Enterococcus faecalis (strain ATCC 700802 / V583): pnp (Q82ZJ2; by sequence model)
- Erwinia tasmaniensis (strain DSM 17950 / CFBP 7177 / CIP 109463 / NCPPB 4357 / Et1/99): pnp (B2VGN7; by sequence model)
- Erythrobacter litoralis (strain HTCC2594): pnp (Q2NBZ2; by sequence model)
- Escherichia coli (strain 55989 / EAEC): pnp (B7LH99; by sequence model)
- Escherichia coli (strain ATCC 8739 / DSM 1576 / NBRC 3972 / NCIMB 8545 / WDCM 00012 / Crooks): pnp (B1IQV7; by sequence model)
- Escherichia coli (strain K12 / DH10B): pnp (B1XGX6; by sequence model)
- Escherichia coli (strain K12 / MC4100 / BW2952): pnp (C4ZSQ5; by sequence model)
- Escherichia coli (strain SE11): pnp (B6I1N9; by sequence model)
- Escherichia coli (strain SMS-3-5 / SECEC): pnp (B1LFR6; by sequence model)
- Escherichia coli (strain UTI89 / UPEC): pnp (Q1R6H4; by sequence model)
- Escherichia coli O127:H6 (strain E2348/69 / EPEC): pnp (B7UJ59; by sequence model)
- Escherichia coli O139:H28 (strain E24377A / ETEC): pnp (A7ZS61; by sequence model)
- Escherichia coli O157:H7: pnp (Q8X9M3; by sequence model)
- Escherichia coli O157:H7 (strain EC4115 / EHEC): pnp (B5YS54; by sequence model)
- Escherichia coli O17:K52:H18 (strain UMN026 / ExPEC): pnp (B7NDF0; by sequence model)
- Escherichia coli O1:K1 / APEC: pnp (A1AG69; by sequence model)
- Escherichia coli O45:K1 (strain S88 / ExPEC): pnp (B7MB85; by sequence model)
- Escherichia coli O6:H1 (strain CFT073 / ATCC 700928 / UPEC): pnp (Q8FD87; by sequence model)
- Escherichia coli O6:K15:H31 (strain 536 / UPEC): pnp (Q0TCU5; by sequence model)
- Escherichia coli O7:K1 (strain IAI39 / ExPEC): pnp (B7NKN3; by sequence model)
- Escherichia coli O8 (strain IAI1): pnp (B7M072; by sequence model)
- Escherichia coli O81 (strain ED1a): pnp (B7N0U9; by sequence model)
- Escherichia coli O9:H4 (strain HS): pnp (A8A4Y0; by sequence model)
- Escherichia fergusonii (strain ATCC 35469 / DSM 13698 / CCUG 18766 / IAM 14443 / JCM 21226 / LMG 7866 / NBRC 102419 / NCTC 12128 / CDC 0568-73): pnp (B7LR33; by sequence model)
- Exiguobacterium artemiae (strain DSM 17290 / CCUG 55495 / CIP 109462 / JCM 13490 / 255-15) (Exiguobacterium sibiricum): pnp (B1YI57; by sequence model)
- Exiguobacterium sp. (strain ATCC BAA-1283 / AT1b): pnp (C4L6J6; by sequence model)
- Fervidobacterium nodosum (strain ATCC 35602 / DSM 5306 / Rt17-B1): pnp (A7HK24; by sequence model)
- Finegoldia magna (strain ATCC 29328 / DSM 20472 / WAL 2508) (Peptostreptococcus magnus): pnp (B0S1D9; by sequence model)
- Flavobacterium johnsoniae (strain ATCC 17061 / DSM 2064 / JCM 8514 / BCRC 14874 / CCUG 350202 / NBRC 14942 / NCIMB 11054 / UW101) (Cytophaga johnsonae): pnp (A5FJZ1; by sequence model)
- Flavobacterium psychrophilum (strain ATCC 49511 / DSM 21280 / CIP 103535 / JIP02/86): pnp (A6H185; by sequence model)
- Francisella philomiragia subsp. philomiragia (strain ATCC 25017 / CCUG 19701 / FSC 153 / O#319-036): pnp (B0TZ09; by sequence model)
- Francisella tularensis subsp. holarctica (strain FTNF002-00 / FTA): pnp (A7NDP3; by sequence model)
- Francisella tularensis subsp. holarctica (strain LVS): pnp (Q2A269; by sequence model)
- Francisella tularensis subsp. holarctica (strain OSU18): pnp (Q0BKU1; by sequence model)
- Francisella tularensis subsp. mediasiatica (strain FSC147): pnp (B2SDK7; by sequence model)
- Francisella tularensis subsp. novicida (strain ATCC 15482 / CCUG 33449 / U112): pnp (A0Q5I9; by sequence model)
- Francisella tularensis subsp. tularensis (strain FSC 198): pnp (Q14IC9; by sequence model)
- Francisella tularensis subsp. tularensis (strain SCHU S4 / Schu 4): pnp (Q5NGX7; by sequence model)
- Francisella tularensis subsp. tularensis (strain WY96-3418): pnp (A4IZA6; by sequence model)
- Frankia alni (strain DSM 45986 / CECT 9034 / ACN14a): pnp (Q0RDT1; by sequence model)
- Frankia casuarinae (strain DSM 45818 / CECT 9043 / HFP020203 / CcI3): pnp (Q2J735; by sequence model)
- Fusobacterium nucleatum subsp. nucleatum (strain ATCC 25586 / DSM 15643 / BCRC 10681 / CIP 101130 / JCM 8532 / KCTC 2640 / LMG 13131 / VPI 4355): pnp (Q8RIA1; by sequence model)
- Gemmatimonas aurantiaca (strain DSM 14586 / JCM 11422 / NBRC 100505 / T-27): pnp (C1A3Y1; by sequence model)
- Geobacillus kaustophilus (strain HTA426): pnp (Q5L0I2; by sequence model)
- Geobacillus sp. (strain WCH70): pnp (C5D9D5; by sequence model)
- Geobacillus thermodenitrificans (strain NG80-2): pnp (A4IME3; by sequence model)
- Geobacter metallireducens (strain ATCC 53774 / DSM 7210 / GS-15): pnp (Q39VA1; by sequence model)
- Geobacter sp. (strain M21): pnp (C6E2P5; by sequence model)
- Geobacter sulfurreducens (strain ATCC 51573 / DSM 12127 / PCA): pnp (Q74CS9; by sequence model)
- Geotalea daltonii (strain DSM 22248 / JCM 15807 / FRC-32) (Geobacter daltonii): pnp (B9M1G5; by sequence model)
- Geotalea uraniireducens (strain Rf4) (Geobacter uraniireducens): pnp (A5GF91; by sequence model)
- Gillisella ampelina (strain ATCC BAA-846 / DSM 112012 / S4) (Agrobacterium vitis): pnp (B9JYL0; by sequence model)
- Glaesserella parasuis serovar 5 (strain SH0165) (Haemophilus parasuis): pnp (B8F492; by sequence model)
- Gloeobacter violaceus (strain ATCC 29082 / PCC 7421): pnp (Q7NGM0; by sequence model)
- Gloeothece citriformis (strain PCC 7424) (Cyanothece sp. (strain PCC 7424)): pnp (B7KIQ3; by sequence model)
- Gluconacetobacter diazotrophicus (strain ATCC 49037 / DSM 5601 / CCUG 37298 / CIP 103539 / LMG 7603 / PAl5): pnp (A9HF35; by sequence model)
- Gluconobacter oxydans (strain 621H) (Gluconobacter suboxydans): pnp (Q5FQL9; by sequence model)
- Granulibacter bethesdensis (strain ATCC BAA-1260 / CGDNIH1): pnp (Q0BPK3; by sequence model)
- Haemophilus ducreyi (strain 35000HP / ATCC 700724): pnp (Q7VL91; by sequence model)
- Haemophilus influenzae (strain 86-028NP): pnp (Q4QNV7; by sequence model)
- Haemophilus influenzae (strain ATCC 51907 / DSM 11121 / KW20 / Rd): pnp (P44584; by sequence model)
- Haemophilus influenzae (strain PittEE): pnp (A5UAQ6; by sequence model)
- Haemophilus influenzae (strain PittGG): pnp (A5UG34; by sequence model)
- Hahella chejuensis (strain KCTC 2396): pnp (Q2SMK9; by sequence model)
- Halalkalibacterium halodurans (strain ATCC BAA-125 / DSM 18197 / FERM 7344 / JCM 9153 / C-125) (Bacillus halodurans): pnp (Q9KA83; by sequence model)
- Halorhodospira halophila (strain DSM 244 / SL1) (Ectothiorhodospira halophila (strain DSM 244 / SL1)): pnp (A1WXU7; by sequence model)
- Halothermothrix orenii (strain H 168 / OCM 544 / DSM 9562): pnp (B8CW78; by sequence model)
- Hamiltonella defensa subsp. Acyrthosiphon pisum (strain 5AT): pnp (C4K3E6; by sequence model)
- Helicobacter acinonychis (strain Sheeba): pnp (Q17VM4; by sequence model)
- Helicobacter hepaticus (strain ATCC 51449 / 3B1): pnp (Q7VIL0; by sequence model)
- Helicobacter pylori (strain ATCC 700392 / 26695) (Campylobacter pylori): pnp (O25812; by sequence model)
- Helicobacter pylori (strain DSM 105292 / G27): pnp (B5Z8L0; by sequence model)
- Helicobacter pylori (strain HPAG1): pnp (Q1CS51; by sequence model)
- Helicobacter pylori (strain J99 / ATCC 700824) (Campylobacter pylori J99): pnp (Q9ZK11; by sequence model)
- Helicobacter pylori (strain P12): pnp (B6JN53; by sequence model)
- Helicobacter pylori (strain Shi470): pnp (B2UUX6; by sequence model)
- Heliobacterium modesticaldum (strain ATCC 51547 / Ice1): pnp (B0THS2; by sequence model)
- Herminiimonas arsenicoxydans: pnp (A4G647; by sequence model)
- Herpetosiphon aurantiacus (strain ATCC 23779 / DSM 785 / 114-95): pnp (A9B8G1; by sequence model)
- Histophilus somni (strain 129Pt) (Haemophilus somnus): pnp (Q0I2T0; by sequence model)
- Histophilus somni (strain 2336) (Haemophilus somnus): pnp (B0UTJ5; by sequence model)
- Hydrogenobaculum sp. (strain Y04AAS1): pnp (B4U6R7; by sequence model)
- Hydrogenovibrio crunogenus (strain DSM 25203 / XCL-2) (Thiomicrospira crunogena): pnp (Q31GJ9; by sequence model)
- Hyphomonas neptunium (strain ATCC 15444): pnp (Q0BWM9; by sequence model)
- Idiomarina loihiensis (strain ATCC BAA-735 / DSM 15497 / L2-TR): pnp (Q5QYE1; by sequence model)
- Jannaschia sp. (strain CCS1): pnp (Q28K17; by sequence model)
- Janthinobacterium sp. (strain Marseille) (Minibacterium massiliensis): pnp (A6SY02; by sequence model)
- Karelsulcia muelleri (strain GWSS) (Sulcia muelleri): pnp (A8Z660; by sequence model)
- Kineococcus radiotolerans (strain ATCC BAA-149 / DSM 14245 / SRS30216): pnp (A6W815; by sequence model)
- Klebsiella pneumoniae subsp. pneumoniae (strain ATCC 700721 / MGH 78578): pnp (A6TEI3; by sequence model)
- Klebsiella variicola (strain 342) (Klebsiella pneumoniae): pnp (B5XSX9; by sequence model)
- Kocuria rhizophila (strain ATCC 9341 / DSM 348 / NBRC 103217 / DC2201): pnp (B2GKI3; by sequence model)
- Koribacter versatilis (strain Ellin345): pnp (Q1IQ54; by sequence model)
- Lachnoclostridium phytofermentans (strain ATCC 700394 / DSM 18823 / ISDg) (Clostridium phytofermentans): pnp (A9KNK6; by sequence model)
- Lactococcus lactis subsp. cremoris (strain MG1363): pnp (A2RMS5; by sequence model)
- Lactococcus lactis subsp. cremoris (strain SK11): pnp (Q02WZ5; by sequence model)
- Lactococcus lactis subsp. lactis (strain IL1403) (Streptococcus lactis): pnp (Q9CEI6; by sequence model)
- Laribacter hongkongensis (strain HLHK9): pnp (C1D8W8; by sequence model)
- Lawsonia intracellularis (strain PHE/MN1-00): pnp (Q1MPL7; by sequence model)
- Legionella pneumophila (strain Corby): pnp (A5IHU3; by sequence model)
- Legionella pneumophila (strain Lens): pnp (Q5WT40; by sequence model)
- Legionella pneumophila (strain Paris): pnp (Q5X1C7; by sequence model)
- Legionella pneumophila subsp. pneumophila (strain Philadelphia 1 / ATCC 33152 / DSM 7513): pnp (Q5ZRV8; by sequence model)
- Leifsonia xyli subsp. xyli (strain CTCB07): pnp (Q6AFQ2; by sequence model)
- Leptospira biflexa serovar Patoc (strain Patoc 1 / ATCC 23582 / Paris): pnp (B0SQH8; by sequence model)
- Leptospira biflexa serovar Patoc (strain Patoc 1 / Ames): pnp (B0SH22; by sequence model)
- Leptospira borgpetersenii serovar Hardjo-bovis (strain JB197): pnp (Q04U27; by sequence model)

Enzyme classification: EC 2.7.7.8, polyribonucleotide nucleotidyltransferase
Gene Ontology function: GO:0004654 polyribonucleotide nucleotidyltransferase activity
Cross-references: EcoCyc 2.7.7.8-RXN; MetaCyc 2.7.7.8-RXN; KEGG R07282
Rhea entry RHEA:22096. (part 1 of 2)
